CCT8 (chaperonin containing TCP1, subunit 8 (theta))
Signalling relations curated in SPIKE. Organism: Homo sapiens.

Interacts with: MAP3K1 (Y2H) [PMID 14743216, 17145710]; MAP3K3 (Y2H) [PMID 14743216, 17145710]; PSMC3 (IP) [PMID 16713569]; TBK1 (Y2H) [PMID 14743216, 17145710]; YWHAZ [PMID 15161933]; RELA (Y2H) [PMID 14743216, 17145710]